A compound

[Properties]
  Formula: C17H14O6
  Exact mass: 314.0790
  Mol weight: 314.29

[Classification]
  Lipids > PK  Polyketides > PK12 Flavonoids > PK1205 Isoflavonoids
  Phytochemical compounds > Flavonoids > Isoflavonoids > Isoflavones

The compound described above: Irisolidone
KEGG compound C10471

[Cross-references]
  CAS: 2345-17-7
  PubChem: 12654
  LIPIDMAPS: LMPK12050384
  KNApSAcK: C00002540
  NIKKAJI: J13.258F
